A KEGG ortholog group

## Reactions catalysed
  L-Histidinol phosphate + H2O <=> L-Histidinol + Orthophosphate (R03013)
  D-erythro-1-(Imidazol-4-yl)glycerol 3-phosphate <=> 3-(Imidazol-4-yl)-2-oxopropyl phosphate + H2O (R03457)

## Pathways
  Histidine metabolism (map00340)
  Metabolic pathways (map01100)
  Biosynthesis of secondary metabolites (map01110)
  Biosynthesis of amino acids (map01230)

## Modules
  Histidine biosynthesis, PRPP => histidine (M00026)

## Functional classification
  Enzymes > 3. Hydrolases > 3.1  Acting on ester bonds > 3.1.3  Phosphoric-monoester hydrolases > 3.1.3.15  histidinol-phosphatase
  Enzymes > 4. Lyases > 4.2  Carbon-oxygen lyases > 4.2.1  Hydro-lyases > 4.2.1.19  imidazoleglycerol-phosphate dehydratase

Name of this ortholog: imidazoleglycerol-phosphate dehydratase / histidinol-phosphatase
KEGG ortholog K01089
Symbol: hisB
EC: 4.2.1.19, 3.1.3.15

## Genes in model organisms
  Escherichia coli K-12 MG1655: hisB

## Cross-references
  COG: COG0131 COG0241
  GO: 0004424 0004401

## References
  Chiariotti L et al. Gene structure in the histidine operon of Escherichia coli. Identification and nucleotide sequence of the hisB gene. Mol Gen Genet 202:42-7 (1986) PMID:3007936
